Quinagolide (INN/BAN)
KEGG drug D07217

Properties:
Formula: C20H33N3O3S
Exact mass: 395.2243
Mol weight: 395.56

Efficacy:
Antihyperprolactinemia, Dopamine D2 receptor agonist

Targets:
DRD2

Pathways of the targets:
Neuroactive ligand-receptor interaction (hsa04080)
Dopaminergic synapse (hsa04728)

Interactions:
Drug interaction

Class:
Neuropsychiatric agent
DG01472  Dopamine agonist
DG01468  Dopamine D2-receptor agonist
DG01964  Ergot alkaloid

Classification:
Anatomical Therapeutic Chemical (ATC) classification > G GENITO URINARY SYSTEM AND SEX HORMONES > G02 OTHER GYNECOLOGICALS > G02C OTHER GYNECOLOGICALS > G02CB Prolactine inhibitors > G02CB04 Quinagolide
Drug groups > Neuropsychiatric agent > DG01472  Dopamine agonist > DG01468  Dopamine D2-receptor agonist > DG00454  Quinagolide
Drug groups > Neuropsychiatric agent > DG01964  Ergot alkaloid > DG00454  Quinagolide
Target-based classification of drugs > G Protein-coupled receptors > Rhodopsin family > Dopamine > DRD2

Comment:
Prolactin inhibitor
ATC code: G02CB04
Chemical structure group: DG00454

Cross-references:
CAS: 87056-78-8
PubChem: 51091555
LigandBox: D07217
NIKKAJI: J408.927H
